# TFTC complex (TATA-binding protein-free TAF-II-containing complex)

Organism: Homo sapiens
Source: CORUM
Purification: affinity chromatography technology; anti bait coimmunoprecipitation; electron microscopy; imaging technique
Reference: PMID 10591645

Three other subunits of the complex were found in the analysis, which have not been further characterized. In following publications these proteins were identified as ataxin-7, splicing factor 3B subunit 3 and PAF65A.

Subunits (17):
- ATXN7 (ataxin 7): Ataxin-7
- TAF12 (TATA-box binding protein associated factor 12): Transcription initiation factor TFIID subunit 12
- KAT2A (lysine acetyltransferase 2A): Histone acetyltransferase KAT2A
- TAF5L (TATA-box binding protein associated factor 5 like): TAF5-like RNA polymerase II p300/CBP-associated factor-associated factor 65 kDa subunit 5L
- SF3B3 (splicing factor 3b subunit 3): Splicing factor 3B subunit 3
- TAF6L (TATA-box binding protein associated factor 6 like): TAF6-like RNA polymerase II p300/CBP-associated factor-associated factor 65 kDa subunit 6L
- SUPT3H (SPT3 homolog, SAGA and STAGA complex component): Transcription initiation protein SPT3 homolog
- TADA3 (transcriptional adaptor 3): Transcriptional adapter 3
- TRRAP (transformation/transcription domain associated protein): Transformation/transcription domain-associated protein
- TAF6 (TATA-box binding protein associated factor 6): Transcription initiation factor TFIID subunit 6
- TAF5 (TATA-box binding protein associated factor 5): Transcription initiation factor TFIID subunit 5
- TAF9 (TATA-box binding protein associated factor 9): Transcription initiation factor TFIID subunit 9
- TAF13 (TATA-box binding protein associated factor 13): Transcription initiation factor TFIID subunit 13
- TAF4 (TATA-box binding protein associated factor 4): Transcription initiation factor TFIID subunit 4
- TAF7 (TATA-box binding protein associated factor 7): Transcription initiation factor TFIID subunit 7
- TAF2 (TATA-box binding protein associated factor 2): Transcription initiation factor TFIID subunit 2
- TAF10 (TATA-box binding protein associated factor 10): Transcription initiation factor TFIID subunit 10

Functions: histone acetyltransferase activity; nucleus; DNA topological change; DNA-templated transcription initiation; positive regulation of DNA-templated transcription; chromosome organization
